Glybuthiazol (INN)
KEGG drug D02462
Also called: Glybuthiazole

## Properties
Formula: C12H16N4O2S2
Exact mass: 312.0715
Mol weight: 312.42

## Efficacy
Antidiabetic

## Comment
Sulfonamide derivative

## Cross-references
CAS: 535-65-9
PubChem: 7849518
LigandBox: D02462
NIKKAJI: J6.345B
